# Igf2bp1 (insulin-like growth factor 2 mRNA binding protein 1)

Organism: Mus musculus
Source: PhosphoSitePlus regulatory sites

Modified sites with a known effect (2):
- S181 phosphorylation: RGQPRQGsPVAAGAP | function: molecular association, regulation | process: RNA splicing, induced; cell growth, induced; translation, induced | other binding: RNA (induced) | PMID 23388827
- Y396 phosphorylation: SVTGAAPySSFMQAP | process: cell growth, induced; translation, induced | note: optimally support axon outgrowth; localization release, and translation of GAP-43 mRNAs | PMID 21964071

Protein type: RNA-binding; Translation
UniProt: O88477
